Aminoacyl tRNA synthetases, Class I
Organism: Homo sapiens
Source: HGNC, mainclass

Members (19):
1. CARS1, CARS2, EARS2, EPRS1, IARS1, IARS2, LARS1, LARS2, MARS1, MARS2, QARS1, RARS1, RARS2, VARS1, VARS2, WARS1, WARS2, YARS1, YARS2